SRY-box transcription factors
Organism: Homo sapiens
Source: HGNC, mainclass

Members (20):
1. SOX1, SOX10, SOX11, SOX12, SOX13, SOX14, SOX15, SOX17, SOX18, SOX2, SOX21, SOX3, SOX30, SOX4, SOX5, SOX6, SOX7, SOX8, SOX9, SRY